Equation: 5-phospho-beta-D-ribosylamine + L-glutamate + diphosphate = 5-phospho-alpha-D-ribose 1-diphosphate + L-glutamine + H2O
Left side:
- 5-phospho-beta-D-ribosylamine [5-phospho-β-D-ribosylaminium(1−)]: CHEBI:58681; formula C5H11NO7P, charge -1; SMILES [NH3+][C@@H]1O[C@H](COP(=O)([O-])[O-])[C@@H](O)[C@H]1O
- L-glutamate [L-glutamate(1−)]: CHEBI:29985; formula C5H8NO4, charge -1; SMILES [NH3+][C@@H](CCC(=O)[O-])C(=O)[O-]
- diphosphate [diphosphate(3−)]: CHEBI:33019; formula HO7P2, charge -3; SMILES O=P([O-])([O-])OP(=O)([O-])O
Right side:
- 5-phospho-alpha-D-ribose 1-diphosphate [5-O-phosphonato-α-D-ribofuranosyl diphosphate(5−)]: CHEBI:58017; formula C5H8O14P3, charge -5; SMILES O=P([O-])([O-])OC[C@H]1O[C@H](OP(=O)([O-])OP(=O)([O-])[O-])[C@H](O)[C@@H]1O
- L-glutamine [L-glutamine zwitterion]: CHEBI:58359; formula C5H10N2O3, charge 0; SMILES NC(=O)CC[C@H]([NH3+])C(=O)[O-]
- H2O [water]: CHEBI:15377; formula H2O, charge 0; SMILES O
Reaction SMILES (left to right): [NH3+][C@@H]1O[C@H](COP(=O)([O-])[O-])[C@@H](O)[C@H]1O.[NH3+][C@@H](CCC(=O)[O-])C(=O)[O-].O=P([O-])([O-])OP(=O)([O-])O>>O=P([O-])([O-])OC[C@H]1O[C@H](OP(=O)([O-])OP(=O)([O-])[O-])[C@H](O)[C@@H]1O.NC(=O)CC[C@H]([NH3+])C(=O)[O-].[H]O[H]
Status: approved, chemically balanced.

Enzymes curated in Swiss-Prot (42 proteins, 40 organisms):
- Arabidopsis thaliana (Mouse-ear cress): ASE1 (Q9SI61); ASE2 (Q9STG9; experimental; PMID:17616508); ASE3 (Q9T0J5; experimental; PMID:17616508)
- Bacillus subtilis (strain 168): purF (P00497; experimental; PMID:6794613)
- Escherichia coli (strain K12): purF (P0AG16; experimental; PMID:372191)
- Gallus gallus (Chicken): PPAT (P28173; physiological direction right-to-left; experimental; PMID:2123487)
- Rattus norvegicus (Rat): Ppat (P35433; physiological direction right-to-left; experimental; PMID:8463258)
- Archaeoglobus fulgidus (strain ATCC 49558 / DSM 4304 / JCM 9628 / NBRC 100126 / VC-16): purF (O29388; by sequence model)
- Cladobotryum sp: FrzK (A0A7T8J1U7; physiological direction right-to-left; curator inference; PMID:33372776)
- Dictyostelium discoideum (Social amoeba): purF (Q86A85)
- Drosophila melanogaster (Fruit fly): Prat (Q27601; physiological direction right-to-left; curator inference; PMID:8150282)
- Glycine max (Soybean) (Glycine hispida): PUR1 (P52418)
- Haemophilus influenzae (strain ATCC 51907 / DSM 11121 / KW20 / Rd): purF (P43854; by sequence model)
- Homo sapiens (Human): PPAT (Q06203; physiological direction right-to-left; by similarity)
- Lachancea kluyveri (Yeast) (Saccharomyces kluyveri): ADE4 (Q12698)
- Lacticaseibacillus casei (Lactobacillus casei): purF (P35853; by sequence model)
- Methanocaldococcus jannaschii (strain ATCC 43067 / DSM 2661 / JAL-1 / JCM 10045 / NBRC 100440) (Methanococcus jannaschii): purF (Q57657; by sequence model)
- Methanothermobacter thermautotrophicus (strain ATCC 29096 / DSM 1053 / JCM 10044 / NBRC 100330 / Delta H) (Methanobacterium thermoautotrophicum): purF (O26742; by sequence model)
- Mus musculus (Mouse): Ppat (Q8CIH9; physiological direction right-to-left; by similarity)
- Mycobacterium bovis (strain ATCC BAA-935 / AF2122/97): purF (P65830; by sequence model)
- Mycobacterium leprae (strain TN): purF (Q50028; by sequence model)
- Mycobacterium tuberculosis (strain ATCC 25618 / H37Rv): purF (P9WHQ7; by sequence model)
- Mycobacterium tuberculosis (strain CDC 1551 / Oshkosh): purF (P9WHQ6; by sequence model)
- Pasteurella multocida (strain Pm70): purF (Q9L6B8; by sequence model)
- Pseudomonas aeruginosa (strain ATCC 15692 / DSM 22644 / CIP 104116 / JCM 14847 / LMG 12228 / 1C / PRS 101 / PAO1): purF (Q51342; by sequence model)
- Pyrococcus abyssi (strain GE5 / Orsay): purF (Q9V253; by sequence model)
- Pyrococcus horikoshii (strain ATCC 700860 / DSM 12428 / JCM 9974 / NBRC 100139 / OT-3): purF (O57979; by sequence model)
- Rhizobium etli (strain ATCC 51251 / DSM 11541 / JCM 21823 / NBRC 15573 / CFN 42): purF (P77935; by sequence model)
- Saccharomyces cerevisiae (strain ATCC 204508 / S288c) (Baker's yeast): ADE4 (P04046)
- Schizosaccharomyces pombe (strain 972 / ATCC 24843) (Fission yeast): ade4 (P41390)
- Shigella flexneri: purF (P0AG17; by sequence model)
- Staphylococcus aureus (strain COL): purF (Q5HH14; by sequence model)
- Staphylococcus aureus (strain MRSA252): purF (Q6GI14; by sequence model)
- Staphylococcus aureus (strain MSSA476): purF (Q6GAE3; by sequence model)
- Staphylococcus aureus (strain MW2): purF (Q8NX91; by sequence model)
- Staphylococcus aureus (strain Mu50 / ATCC 700699): purF (P65831; by sequence model)
- Staphylococcus aureus (strain N315): purF (P99164; by sequence model)
- Staphylococcus epidermidis (strain ATCC 12228 / FDA PCI 1200): purF (Q8CT30; by sequence model)
- Staphylococcus epidermidis (strain ATCC 35984 / DSM 28319 / BCRC 17069 / CCUG 31568 / BM 3577 / RP62A): purF (Q5HQA0; by sequence model)
- Synechococcus elongatus (strain ATCC 33912 / PCC 7942 / FACHB-805) (Anacystis nidulans R2): purF (Q55038; by sequence model)
- Synechocystis sp. (strain ATCC 27184 / PCC 6803 / Kazusa): purF (Q55621; by sequence model)
- Vigna aconitifolia (Moth bean) (Phaseolus aconitifolius): PUR1 (P52419)

Literature: PMID:17616508, PMID:6794613, PMID:372191

Enzyme classification: EC 2.4.2.14, amidophosphoribosyltransferase
Gene Ontology function: GO:0004044 amidophosphoribosyltransferase activity
Cross-references: EcoCyc PRPPAMIDOTRANS-RXN; Reactome R-HSA-73815.7; MetaCyc PRPPAMIDOTRANS-RXN; KEGG R01072
Rhea entry RHEA:14905.
